rhto: Mitophagy - yeast
Organism: Rhodotorula toruloides
16 reactions and 1 gene.

1. PI 4-P 5-kinase (1-16:0, 2-16:1), nucleus, EC 2.7.1.68
   ATP + 1-phosphatidyl-1D-myo-inositol 4-phosphate (1-16:0, 2-16:1) => ADP + H+ + 1-phosphatidyl-1D-myo-inositol 4,5-bisphosphate (1-16:0, 2-16:1)  (nucleus)
   Genes: RHTO_00646
   Note: Included by getModelFromHomology

2. PI 4-P 5-kinase (1-16:1, 2-16:1), nucleus, EC 2.7.1.68
   ATP + 1-phosphatidyl-1D-myo-inositol 4-phosphate (1-16:1, 2-16:1) => ADP + H+ + 1-phosphatidyl-1D-myo-inositol 4,5-bisphosphate (1-16:1, 2-16:1)  (nucleus)
   Genes: RHTO_00646
   Note: Included by getModelFromHomology

3. PI 4-P 5-kinase (1-18:0, 2-16:1), nucleus, EC 2.7.1.68
   ATP + 1-phosphatidyl-1D-myo-inositol 4-phosphate (1-18:0, 2-16:1) => ADP + H+ + 1-phosphatidyl-1D-myo-inositol 4,5-bisphosphate (1-18:0, 2-16:1)  (nucleus)
   Genes: RHTO_00646
   Note: Included by getModelFromHomology

4. PI 4-P 5-kinase (1-18:1, 2-16:1), nucleus, EC 2.7.1.68
   ATP + 1-phosphatidyl-1D-myo-inositol 4-phosphate (1-18:1, 2-16:1) => ADP + H+ + 1-phosphatidyl-1D-myo-inositol 4,5-bisphosphate (1-18:1, 2-16:1)  (nucleus)
   Genes: RHTO_00646
   Note: Included by getModelFromHomology

5. PI 4-P 5-kinase (1-16:0, 2-18:1), nucleus, EC 2.7.1.68
   ATP + 1-phosphatidyl-1D-myo-inositol 4-phosphate (1-16:0, 2-18:1) => ADP + H+ + 1-phosphatidyl-1D-myo-inositol 4,5-bisphosphate (1-16:0, 2-18:1)  (nucleus)
   Genes: RHTO_00646
   Note: Included by getModelFromHomology

6. PI 4-P 5-kinase (1-16:1, 2-18:1), nucleus, EC 2.7.1.68
   ATP + 1-phosphatidyl-1D-myo-inositol 4-phosphate (1-16:1, 2-18:1) => ADP + H+ + 1-phosphatidyl-1D-myo-inositol 4,5-bisphosphate (1-16:1, 2-18:1)  (nucleus)
   Genes: RHTO_00646
   Note: Included by getModelFromHomology

7. PI 4-P 5-kinase (1-18:0, 2-18:1), nucleus, EC 2.7.1.68
   ATP + 1-phosphatidyl-1D-myo-inositol 4-phosphate (1-18:0, 2-18:1) => ADP + H+ + 1-phosphatidyl-1D-myo-inositol 4,5-bisphosphate (1-18:0, 2-18:1)  (nucleus)
   Genes: RHTO_00646
   Note: Included by getModelFromHomology

8. PI 4-P 5-kinase (1-18:1, 2-18:1), nucleus, EC 2.7.1.68
   ATP + 1-phosphatidyl-1D-myo-inositol 4-phosphate (1-18:1, 2-18:1) => ADP + H+ + 1-phosphatidyl-1D-myo-inositol 4,5-bisphosphate (1-18:1, 2-18:1)  (nucleus)
   Genes: RHTO_00646
   Note: Included by getModelFromHomology

9. PI 4-P 5-kinase (1-16:0, 2-16:1), cell envelope, EC 2.7.1.68
   ATP + 1-phosphatidyl-1D-myo-inositol 4-phosphate (1-16:0, 2-16:1) => H+ + ADP + 1-phosphatidyl-1D-myo-inositol 4,5-bisphosphate (1-16:0, 2-16:1)  (cell envelope)
   Genes: RHTO_00646
   Note: Included by getModelFromHomology

10. PI 4-P 5-kinase (1-16:1, 2-16:1), cell envelope, EC 2.7.1.68
   ATP + 1-phosphatidyl-1D-myo-inositol 4-phosphate (1-16:1, 2-16:1) => H+ + ADP + 1-phosphatidyl-1D-myo-inositol 4,5-bisphosphate (1-16:1, 2-16:1)  (cell envelope)
   Genes: RHTO_00646
   Note: Included by getModelFromHomology

11. PI 4-P 5-kinase (1-18:0, 2-16:1), cell envelope, EC 2.7.1.68
   ATP + 1-phosphatidyl-1D-myo-inositol 4-phosphate (1-18:0, 2-16:1) => H+ + ADP + 1-phosphatidyl-1D-myo-inositol 4,5-bisphosphate (1-18:0, 2-16:1)  (cell envelope)
   Genes: RHTO_00646
   Note: Included by getModelFromHomology

12. PI 4-P 5-kinase (1-18:1, 2-16:1), cell envelope, EC 2.7.1.68
   ATP + 1-phosphatidyl-1D-myo-inositol 4-phosphate (1-18:1, 2-16:1) => H+ + ADP + 1-phosphatidyl-1D-myo-inositol 4,5-bisphosphate (1-18:1, 2-16:1)  (cell envelope)
   Genes: RHTO_00646
   Note: Included by getModelFromHomology

13. PI 4-P 5-kinase (1-16:0, 2-18:1), cell envelope, EC 2.7.1.68
   ATP + 1-phosphatidyl-1D-myo-inositol 4-phosphate (1-16:0, 2-18:1) => H+ + ADP + 1-phosphatidyl-1D-myo-inositol 4,5-bisphosphate (1-16:0, 2-18:1)  (cell envelope)
   Genes: RHTO_00646
   Note: Included by getModelFromHomology

14. PI 4-P 5-kinase (1-16:1, 2-18:1), cell envelope, EC 2.7.1.68
   ATP + 1-phosphatidyl-1D-myo-inositol 4-phosphate (1-16:1, 2-18:1) => H+ + ADP + 1-phosphatidyl-1D-myo-inositol 4,5-bisphosphate (1-16:1, 2-18:1)  (cell envelope)
   Genes: RHTO_00646
   Note: Included by getModelFromHomology

15. PI 4-P 5-kinase (1-18:0, 2-18:1), cell envelope, EC 2.7.1.68
   ATP + 1-phosphatidyl-1D-myo-inositol 4-phosphate (1-18:0, 2-18:1) => H+ + ADP + 1-phosphatidyl-1D-myo-inositol 4,5-bisphosphate (1-18:0, 2-18:1)  (cell envelope)
   Genes: RHTO_00646
   Note: Included by getModelFromHomology

16. PI 4-P 5-kinase (1-18:1, 2-18:1), cell envelope, EC 2.7.1.68
   ATP + 1-phosphatidyl-1D-myo-inositol 4-phosphate (1-18:1, 2-18:1) => H+ + ADP + 1-phosphatidyl-1D-myo-inositol 4,5-bisphosphate (1-18:1, 2-18:1)  (cell envelope)
   Genes: RHTO_00646
   Note: Included by getModelFromHomology